# band 4.1-like protein 5
KEGG ortholog K23963
Symbol: EPB41L5

## Functional classification
KEGG Orthology (KO) > Brite Hierarchies > Protein families: signaling and cellular processes > Domain-containing proteins not elsewhere classified
Domain-containing proteins not elsewhere classified > Other domain-containing proteins > FERM domain-containing proteins

## Genes in model organisms
Homo sapiens (human): EPB41L5
Mus musculus (house mouse): Epb41l5
Drosophila melanogaster (fruit fly): yrt
Caenorhabditis elegans (nematode): frm-2
Rattus norvegicus (rat): Epb41l5
Danio rerio (zebrafish): epb41l5

## References
Gosens I et al. FERM protein EPB41L5 is a novel member of the mammalian CRB-MPP5 polarity complex. Exp Cell Res 313:3959-70 (2007) doi:10.1016/j.yexcr.2007.08.025
